Pathway figure: SHH protein binds to the PTCH receptor (1)
Paper: Role and inhibition of GLI1 protein in cancer. Eloise Mastrangelo, et al. Lung Cancer (Auckl). 2018;9:35-43. PMC5877502, Figure 1
Candidate Homo sapiens genes, from OCR of the figure and alias matching: GLI1, PTCH1, SHH, SMO

Caption: SHH protein binds to the PTCH receptor (1). In the absence of the ligand, PTCH inhibits SMO, a downstream protein in the pathway (2). The binding of SHH relieves SMO inhibition, leading to activation of the GLI transcription factors: the activators GLI1 and GLI2 and the repressor GLI3 (3). Activated GLI accumulates in the nucleus (4) and controls the transcription of Hh target genes (5).
